Organism: Staphylococcus aureus (strain Mu50 / ATCC 700699)

Sub-pathway: L-glutamate from L-proline
Step 2 of 2: 1-pyrroline-5-carboxylate dehydrogenase, gene rocA (SAV2554), UniProt P63939, EC 1.2.1.88
  L-glutamate 5-semialdehyde + NAD(+) + H2O = L-glutamate + NADH + 2 H(+) [RHEA:30235]
  Evidence for the pathway: by sequence model

Pathway: L-proline degradation into L-glutamate (amino-acid degradation) in Staphylococcus aureus (strain Mu50 / ATCC 700699).
